Organism: Homo sapiens

Regulation collected from pathway and interaction resources:
CHEBI:16038+CHEBI:28494+CHEBI:64482 complex activates [this complex] [SIGNOR; PMID 25627476]

Intercellular roles and location: intracellular

Target: SDHA+SDHB+SDHC+SDHD
Identifier: complex of O14521_P21912_P31040_Q99643